A human disease entry

Genes:
- TNF (tumor necrosis factor)
- IL10 (interleukin 10)
- TGFB1 (transforming growth factor beta 1)
- TGFB2 (transforming growth factor beta 2)
- TGFB3 (transforming growth factor beta 3)
- IFNG (interferon gamma)
- HLA-DMA (major histocompatibility complex, class II, DM alpha)
- ICAM1 (intercellular adhesion molecule 1)
- CTLA4 (cytotoxic T-lymphocyte associated protein 4)
- ACE (angiotensin I converting enzyme)
- ITGB3 (integrin subunit beta 3)

Pathways:
- Antigen processing and presentation (hsa04612)

Drugs:
- Prednisolone sodium phosphate
- Tacrolimus
- Thiotepa
- Everolimus
- Sirolimus
- Mycophenolate mofetil
- Mycophenolate sodium
- Belatacept
- Basiliximab
- Cyclosporine
- Azathioprine

This disease is Allograft rejection.
KEGG disease H00083
Category: Immune system disease

Allograft rejection is the consequence of the recipient's alloimmune response to nonself antigens expressed by donor tissues. After transplantation of organ allografts, there are two pathways of antigen presentation. In the direct pathway, recipient T cells react to intact allogeneic MHC molecules expressed on the surface of donor cells. This pathway would activate host CD4 or CD8 T cells. In contrast, donor MHC molecules (and all other proteins) shed from the graft can be taken up by host APCs and presented to recipient T cells in the context of self-MHC molecules - the indirect pathway. Such presentation activates predominantly CD4 T cells. A direct cytotoxic T-cell attack on graft cells can be made only by T cells that recognize the graft MHC molecules directly. Nonetheless, T cells with indirect allospecificity can contribute to graft rejection by activating macrophages, which cause tissue injury and fibrosis, and are also likely to be important in the development of an alloantibody response to graft.

Disease pathway maps:
- Allograft rejection (hsa05330)

Classification:
- Human diseases in ICD-11 classification > 22 Injury, poisoning or certain other consequences of external causes > Injury or harm arising from surgical or medical care, not elsewhere classified > NE84  Failure or rejection of transplanted organs or tissues

Cross-references:
- ICD-11: NE84

References:
- Akalin E and Murphy B. Gene polymorphisms and transplantation. Curr Opin Immunol 13:572-6 (2001) PMID:11544006 [TNF, IL10, TGFB, IFNG, HLA-DMA, ICAM1, CTLA4, ACE, ATGB3]
- Warle MC et al. Cytokine gene polymorphisms and acute liver graft rejection: a meta-analysis. Liver Transpl 11:19-26 (2005) doi:10.1002/lt.20316
- Warle MC et al. Cytokine gene polymorphisms and acute human liver graft rejection. Liver Transpl 8:603-11 (2002) doi:10.1053/jlts.2002.33967
- Lacha J et al. Effect of cytokines and chemokines (TGF-beta, TNF-alpha, IL-6, IL-10, MCP-1, RANTES) gene polymorphisms in kidney recipients on posttransplantation outcome: influence of donor-recipient match. Transplant Proc 37:764-6 (2005) doi:10.1016/j.transproceed.2004.12.224
